Ces1d, carboxylesterase 1D (Rattus norvegicus)

Lipid-related gene in the LIPID MAPS Proteome Database (LMP012844). Gene ID 113902. UniProt P16303.

Synonyms: Ces3;
Map Location: 19p11
EC Number: 3.1.1.1
Summary: enzyme that hydrolizes long-chain fatty acids and thioesters; may play a role in lipid metabolism and/or the elimination of toxic substances [RGD, Feb 2006]
Biophysicochemical Properties: Kinetic parameters: KM=0.71 M for oleic acid ; Vmax=1482 nmol/h/mg enzyme toward oleic acid ; pH dependence: Optimum pH for FAEE synthesis is 7.0. Optimum pH for PNPB- hydrolyzing activity is 6-8. ;
Catalytic Activity: A carboxylic ester + H(2)O = an alcohol + a carboxylate. {ECO:0000255 PROSITE-ProRule:PRU10039, ECO:0000269 PubMed:1429692}.
Catalytic Activity: A long-chain-fatty-acyl ethyl ester + H(2)O = a long-chain-fatty acid + ethanol
Enzyme Regulation: FAEE-synthesizing and PNPB-hydrolyzing activities are both inhibited by DFP
Function: Major lipase in white adipose tissue (By similarity). Involved in the metabolism of xenobiotics and of natural substrates. Hydrolyzes triacylglycerols and monoacylglycerols, with a preference for monoacylglycerols. The susceptibility of the substrate increases with decreasing acyl chain length of the fatty acid moiety. Catalyzes the synthesis of fatty acid ethyl esters
Similarity: Belongs to the type-B carboxylesterase/lipase family
Subcellular Location: Endoplasmic reticulum lumen. Cytoplasm, cytosol {ECO:0000250}. Lipid droplet .
Subunit: Homotrimer
Tissue Specificity: Detected in liver, lung and testis, but not in kidney (at protein level)
KEGG pathways: Drug metabolism - other enzymes; Metabolic pathways
GO function: carboxylic ester hydrolase activity (IMP); fatty-acyl-ethyl-ester synthase activity (IEA); sterol esterase activity (ISS); triglyceride lipase activity (ISS)
GO process: acylglycerol catabolic process (ISS)
GO component: cytosol (ISS); endoplasmic reticulum lumen (ISS); lipid particle (ISS)
Domains: Alpha/Beta hydrolase fold; Carboxylesterase type B, active site; Carboxylesterase type B, conserved site; Carboxylesterase, type B